gcn1
Schizosaccharomyces pombe, Gene Ontology annotations (PomBase)

Regulator gene: SPAC18G6.05c, translation initiation regulator Gcn1

Activated targets (1):
- gcn2 (SPBC36B7.09), eIF2 alpha kinase Gcn2: target of protein kinase activator activity, mutant phenotype, during or as part of cellular response to amino acid starvation, negative regulation of cytoplasmic translational initiation in response to stress, PMID 28771613
